Ciita: innate immunity interactions
Curated in InnateDB. Organism: Mus musculus.

Ciita interacts with Ep300 (physical association; Ciita dna). chromatin immunoprecipitation assays, macrophage, ascites, PMID 18601229
Ciita interacts with Irf1 (physical association; Irf1 dna, Ciita dna). unspecified method, PMID 14530341; chromatin immunoprecipitation assays, macrophage, ascites, PMID 18601229
Ciita interacts with Irf1 (transcriptional regulation; Ciita dna). electrophoretic mobility supershift assay, PMID 11464288
Ciita interacts with Irf2 (transcriptional regulation; Ciita dna). electrophoretic mobility supershift assay, PMID 11464288
Ciita interacts with Irf8 (physical association; Ciita dna). chromatin immunoprecipitation assay, mast cell, bone marrow, PMID 21321116
Ciita interacts with Prdm1 (physical association; Ciita dna). chromatin immunoprecipitation assay, T cell, spleen, PMID 24120360
Ciita interacts with Smarca4 (physical association; Ciita dna). chromatin immunoprecipitation assays, macrophage, ascites, PMID 18601229
Ciita interacts with Stat1 (physical association; Ciita dna). unspecified method, PMID 11160280; chromatin immunoprecipitation assays, macrophage, ascites, PMID 18601229
Ciita interacts with Usf1 (physical association; Ciita dna). unspecified method, PMID 11160280; unspecified method, PMID 12816996; chromatin immunoprecipitation assays, macrophage, ascites, PMID 18601229
Ciita physically interacts with Irf1 (physical interaction; Ciita dna). electrophoretic mobility supershift assay, macrophage, microglial cell, PMID 11160280
Ciita physically interacts with Irf2 (physical interaction; Ciita dna). electrophoretic mobility supershift assay, macrophage, microglial cell, PMID 11160280
Ciita physically interacts with Stat1 (physical interaction; Ciita dna). electrophoretic mobility supershift assay, macrophage, microglial cell, PMID 11160280
Ciita physically interacts with Usf1 (physical interaction; Ciita dna). electrophoretic mobility supershift assay, macrophage, microglial cell, PMID 11160280
Complex of 3 interactors (transcriptional regulation; Ciita dna). electrophoretic mobility supershift assay, PMID 11464288
Irf4 interacts with Ciita (physical association; Ciita dna). chromatin immunoprecipitation assay, mast cell, bone marrow, PMID 21321116; chromatin immunoprecipitation assay, dendritic cell, bone marrow-derived dendritic cell, PMID 24362890; unspecified method, dendritic cell, bone marrow, PMID 23776173
Nfe2 interacts with Ciita (physical association; Ciita dna). pull down, PMID 20211142
Sfpi1 interacts with Ciita (physical association; Ciita dna). chromatin immunoprecipitation assay, mast cell, bone marrow, PMID 21321116; chromatin immunoprecipitation assay, mast cell, femur, PMID 26417437